MNXR199067: phosphatidylglycerol--membrane-oligosaccharide glycerophosphotransferase

Reaction: Phosphatidylglycerol + Glc2-DAG = GroP-Glc2DAG + 1,2-Diacyl-sn-glycerol
Not balanced or not checked.
Compounds:
- Phosphatidylglycerol (MNXM1107660; keggC:C00344), C8H13O10P*2, charge 0, SMILES [*]C(=O)OC[C@H](COP(=O)(O)OC[C@@H](O)CO)OC([*])=O
- Glc2-DAG (MNXM1566033; keggG:G13182)
- GroP-Glc2DAG (MNXM1566034; keggG:G13183)
- 1,2-Diacyl-sn-glycerol (MNXM738570; keggC:C00641), C5H6O5*2, charge 0, SMILES [*]C(=O)OCC(CO)OC([*])=O
EC numbers: 2.7.8.20 (phosphatidylglycerol--membrane-oligosaccharide glycerophosphotransferase)

The same reaction in each source database:
- KEGG R12900: Phosphatidylglycerol + Glc2-DAG <=> 1,2-Diacyl-sn-glycerol + GroP-Glc2DAG
